Pathway figure: Simplified diagram of the core element of the three unfolded protein response (UPR) signaling branches of the endoplasmic reticulum (ER)
Paper: Morphology Remodeling and Selective Autophagy of Intracellular Organelles during Viral Infections. Shanhui Ren, et al. Int J Mol Sci. 2020 May;21(10):3689. PMC7279407, F2
Candidate Homo sapiens genes, from OCR of the figure and alias matching: ATF6, EIF2A, XBP1, ATF4

Caption: Simplified diagram of the core element of the three unfolded protein response (UPR) signaling branches of the endoplasmic reticulum (ER). During different viral infections, the ER stress activates the three stress sensor proteins: IRE1α, ATF6, and PERK (detailed in reviews [,]). Each sensor uses a distinct mechanism of signal transduction to drive the transcription of UPR target genes and eventually work as feedback loops to mitigate the ER stress [,]. Upon ER stresses, ATF6, a transcriptional factor, translocate into the Golgi compartment, where it is cleaved by the site (1/2) protease. The N-terminal cytosolic domain of cleaved ATF6 is released into cytosol and then translocated into the nucleus where it binds to ER stress-response elements to activate target genes, including XBP-1 and C/EBP-homologous protein (CHOP) []. The activation of PERK inhibits general protein translation by the phosphorylation of eIF2α, enabling dedicated translation of transcripts, including ATF4, a key transducer. The IRE1 branch is regulated by non-conventional mRNA splicing [,]. Subsequently, the activated IRE1 processes XBP1 mRNA to generate the spliced form of XBP1 protein (XBP1s), which participates in the IRE1α-mediated UPR pathway in response to ER stresses [,]. Eventually, the activation of the cleaved ATF6 (N-ATF6), ATF4, and XBP1 transcription factors increases the protein-folding capacity in the ER lumen. Meanwhile, IRE1 and PERK sensors also decrease the load of proteins entering the ER [,].
